Lipoprotein biosynthesis (diacylglyceryl transfer) in Vibrio vulnificus (strain CMCP6)

Class: Protein modification

Member: Phosphatidylglycerol--prolipoprotein diacylglyceryl transferase, gene lgt (VV1_0517), UniProt Q8DER8, EC 2.5.1.145
  L-cysteinyl-[prolipoprotein] + a 1,2-diacyl-sn-glycero-3-phospho-(1'-sn-glycerol) = an S-1,2-diacyl-sn-glyceryl-L-cysteinyl-[prolipoprotein] + sn-glycerol 1-phosphate + H(+) [RHEA:56712]
  Location: Cell inner membrane; Multi-pass membrane protein
  Evidence for the pathway: by sequence model
